Caption: EP-bifido pathway and theory carbon flux distribution. Metabolic optimization of EP-bifido pathway. The red box referred to the carbon rearrangement procedure. Overexpressed genes are shown in red. Deleted genes are shown in blue. Intermediate metabolites participated in carbon rearrangement are shown in orange.
Paper: Enhancing the Glucose Flux of an Engineered EP-Bifido Pathway for High Poly(Hydroxybutyrate) Yield Production. Ying Li, et al. Front Bioeng Biotechnol. 2020;8:517336. PMC7481327, FIGURE 1
Pathway figure: EP-bifido pathway and theory carbon flux distribution
